CDC23 (SGD:S000001209)
Organism: Saccharomyces cerevisiae S288C
Type: Gene Ontology causal activity model

Annotated activities:
- CDC23 has cyclin binding; input CLB2 [PMID 12413490]
- CDC23 acts in anaphase-promoting complex-dependent catabolic process [PMID 16481473]
- CDC23 acts in protein ubiquitination [PMID 16481473]
Other statements:
- CDC23 (contributes to ubiquitin protein ligase activity) [PMID 16481473]
- CDC23 (part of anaphase-promoting complex) [PMID 9469814]